Curated chemical-gene interactions, Comparative Toxicogenomics Database
Organism: Homo sapiens

Interactions in context:
- the compound binds to and results in increased activity of HTR1A protein (PMID 14767715)

Compound: ipsapirone (MeSH C043077)
